MFS;SLC;SLC19
Organism: Homo sapiens
Source: Surfaceome, subclasses

Members (3):
1. SLC19A1, SLC19A2, SLC19A3